GABA-A receptor, alpha6-beta3-delta
Organism: Rattus norvegicus
Complex Portal accession: CPX-406
Also called: GABA-A receptor alpha6-beta3-delta; Gamma-aminobutyric acid (GABA-A) receptor; GABRA6-GABRB3-GABRD receptor; GABA-A (a6-b3-d) receptor
Assembly: Heteropentamer

Ligand-gated chloride channel which acts as the main driver of fast inhibitory neurotransmission in the nervous system. GABA (CHEBI:16865), the major inhibitory neurotransmitter in the vertebrate brain, mediates neuronal inhibition by binding to the GABA/benzodiazepine receptor and opening a chloride ion-selective pore.

Properties: Receptor components comprise an extracellular domain (ECD) rich in beta-sheets, a transmembrane domain (TMD) consisting of four alpha helices, and two intracellular, unstructured loops; a short M1-2 and a longer M3-4 loop, connecting the alpha-helices. The ECDs harbor the sites for the natural agonist GABA and drugs, such as benzodiazepines, while the TMD hosts the binding site for allosteric modulators such as endogenous neurosteroids.

Gene Ontology: GABA-A receptor complex (GO:1902711); chloride channel activity (GO:0005254); GABA-A receptor activity (GO:0004890); neurotransmitter receptor activity (GO:0030594); gamma-aminobutyric acid signaling pathway (GO:0007214)

Components:
Gabrd (Gamma-aminobutyric acid receptor subunit delta, UniProt P18506), 1 copy
Gabra6 (Gamma-aminobutyric acid receptor subunit alpha-6, UniProt P30191), 2 copies
Gabrb3 (Gamma-aminobutyric acid receptor subunit beta-3, UniProt P63079), 2 copies

Ligands: Gamma-aminobutyric acid (CHEBI:16865)
Rhea reactions: RHEA:29823
Evidence: biological system reconstruction evidence based on paralogy evidence used in manual assertion (ECO:0005546)
References: PMID 34417930, PMID 18790874